Schematic representation of the proposed roles of oleosin
Serine/Threonine/Tyrosine Protein Kinase Phosphorylates Oleosin, a Regulator of Lipid Metabolic Functions. Velayoudame Parthibane, et al. Plant Physiol. 2012 May;159(1):95-104. PMC3375988, Figure 7

Schematic representation of the proposed roles of oleosin. The existing pathway occurs in a PA-dependent manner, wherein PA is synthesized by the sequential acylation of glycerol 3-phosphate (G3P) by the substrate-specific acyltransferases. The synthesized PA is dephosphorylated to by PA phosphatase, and the resultant is further acylated by acyltransferase (DGAT) to form . can also be synthesized from in an acyl-CoA-independent manner by an enzyme, phospholipid:diacylglycerol acyltransferase (PDAT). The proposed pathway is involved in the formation of during the maturation of seeds. In this pathway, G3P is acylated to by G3P acyltransferase (GPAT). is dephosphorylated by phosphatase (LPAP) to produce , which is sequentially acylated to by and DGAT. The regulation of activity is achieved by phosphorylation catalyzed by , and the phospho-OLE3 exhibits activity. The hydrolysis of to disturbs the membrane structure, inducing the release of from oil bodies, which is used as the source of energy for germination. and increase substrate phosphorylation, whereas , oleic acid, and Ca2+ inhibit phosphorylation.

Candidate Homo sapiens genes, from OCR of the figure and alias matching: PC, MAG, LPA
